Cancer cell signaling and regulation of alternative splicing
Signaling Pathways Driving Aberrant Splicing in Cancer Cells. Vânia Gonçalves, et al. Genes (Basel). 2018 Jan;9(1):9. PMC5793162, F1

Schematic representation of the important connections between cancer cell signaling and the regulation of alternative splicing that the manuscript summarizes. Shown are the key components of the receptor tyrosine kinase (RTK), activated rat sarcoma viral oncogene homolog (RAS), rapidly accelerated fibrosarcoma (RAF)/extracellular signal-regulated kinase (ERK) and phosphatidylinositol 3 kinase (PI3K)/ v-akt murine thymoma viral oncogene homolog (AKT) pathways as well as the wingless (Wnt) pathway. Their activation can occur by the several oncogenic mechanisms described in the manuscript and lead to the modulation of splicing factor (SF) activity, localization or expression levels, as exemplified. These modifications have consequences for the choice of alternative exons during pre-mRNA splicing in the nucleus and cause the expression of variant proteins with distinct functional properties. These variants provide selective advantage for tumor cell progression and some of the examples described in the manuscript are mentioned.

Automatic matches of the figure's words to Homo sapiens gene names (unchecked): KRAS, APC, CTNNB1, GSK3B, BRAF, MTOR, SF, SRSF1, SRSF7, SRSF2, SRSF3, PTBP1, PKM, RAC1, BCL2L1, CASP9, CD44
